Rho GTPase-activating protein 11
KEGG ortholog K20635
Symbol: ARHGAP11

Functional classification:
- KEGG Orthology (KO) > Brite Hierarchies > Protein families: genetic information processing > Membrane trafficking
- Membrane trafficking > Others > Rho GTPase associated proteins > Rho GTPase-activating proteins

Genes in model organisms:
- Homo sapiens (human): ARHGAP11B, ARHGAP11A
- Mus musculus (house mouse): Arhgap11a
- Rattus norvegicus (rat): Arhgap11a
- Danio rerio (zebrafish): arhgap11a, zgc:153345

Cross-references:
- GO: 0005096

References:
- Florio M et al. Human-specific gene ARHGAP11B promotes basal progenitor amplification and neocortex expansion. Science 347:1465-70 (2015) doi:10.1126/science.aaa1975
